Pathway: pyridoxine 5'-phosphate biosynthesis
Organism: Shewanella baltica (strain OS185)

Class: Cofactor biosynthesis

Sub-pathway: pyridoxine 5'-phosphate from D-erythrose 4-phosphate
Step 2 of 5: Erythronate-4-phosphate dehydrogenase, gene pdxB (Shew185_2762), UniProt A6WQ07, EC 1.1.1.290
  4-phospho-D-erythronate + NAD(+) = (R)-3-hydroxy-2-oxo-4-phosphooxybutanoate + NADH + H(+) [RHEA:18829]
  Location: Cytoplasm
  Evidence for the pathway: by sequence model
Step 3 of 5: Phosphoserine aminotransferase, gene serC (Shew185_2286), UniProt A6WNN5, EC 2.6.1.52
  O-phospho-L-serine + 2-oxoglutarate = 3-phosphooxypyruvate + L-glutamate [RHEA:14329]
  4-(phosphooxy)-L-threonine + 2-oxoglutarate = (R)-3-hydroxy-2-oxo-4-phosphooxybutanoate + L-glutamate [RHEA:16573]
  Cofactors: pyridoxal 5'-phosphate
  Location: Cytoplasm
  Function: Catalyzes the reversible conversion of 3-phosphohydroxypyruvate to phosphoserine and of 3-hydroxy-2-oxo-4-phosphonooxybutanoate to phosphohydroxythreonine.
  Evidence for the pathway: by sequence model
